# Flavone and flavonol biosynthesis (pae00944)

Organism: Pseudomonas aeruginosa PAO1
Source: PAMDB

## Metabolites
Water